Organism: Cupriavidus necator (strain ATCC 17699 / DSM 428 / KCTC 22496 / NCIMB 10442 / H16 / Stanier 337) (Ralstonia eutropha)

Sub-pathway: acetate from ethanol
Step 2 of 2: Acetaldehyde dehydrogenase 2, gene acoD (H16_B1960), UniProt P46368, EC 1.2.1.3
  an aldehyde + NAD(+) + H2O = a carboxylate + NADH + 2 H(+) [RHEA:16185]

Pathway: ethanol degradation (alcohol metabolism) in Cupriavidus necator (strain ATCC 17699 / DSM 428 / KCTC 22496 / NCIMB 10442 / H16 / Stanier 337) (Ralstonia eutropha).
